A lipid-related gene of Macaca mulatta (LIPID MAPS Proteome Database).

EC Number: 5.3.4.1
KEGG pathways: Antigen processing and presentation; Protein processing in endoplasmic reticulum
GO function: poly(A) RNA binding (IEA); protein disulfide isomerase activity (IEA)
GO process: cell redox homeostasis (IEA); positive regulation of extrinsic apoptotic signaling pathway (IEA)
GO component: cell surface (IEA); endoplasmic reticulum (IEA); extracellular vesicular exosome (IEA); nucleus (IEA)
Domains: Disulphide_isomerase; Protein disulphide isomerase; Thioredoxin, conserved site; Thioredoxin-like fold; Thioredoxin_domain

Name of this entry: PDIA3, protein disulfide isomerase family A, member 3 (Macaca mulatta).